Immune mediated hepatitis
Organism: Homo sapiens. WikiPathways WP5700.
Classified as: liver disease pathway

Molecular Adverse Outcome Pathway for AOP 362, "Immune mediated hepatitis". Key Event nodes and the relationships between them are from AOP-Wiki RDF 97191db (2026-08-01); the green pathway nodes are the molecular pathways mapped to each Key Event and approved in the molAOP Builder (snapshot 2026-08-13).

Interactions (the order is not curated; it follows the arrows of the diagram):
1. KE1814: benzoquinone imine and acylglucuronide metabolites leads to KE177: Increase, Mitochondrial dysfunction
2. KE1814: benzoquinone imine and acylglucuronide metabolites leads to KE1818: Immune cell activation
3. KE177: Increase, Mitochondrial dysfunction -- [Electron transport chain: OXPHOS system in mitochondria]
4. KE177: Increase, Mitochondrial dysfunction -- [Mitochondrial complex I assembly model OXPHOS system]
5. KE177: Increase, Mitochondrial dysfunction -- [Mitochondrial beta-oxidation]
6. KE177: Increase, Mitochondrial dysfunction -- [Mitochondrial carrier deficiency associated with shuttle disturbances]
7. KE177: Increase, Mitochondrial dysfunction -- [Oxidative phosphorylation]
8. KE177: Increase, Mitochondrial dysfunction -- [TCA cycle (aka Krebs or citric acid cycle)]
9. KE177: Increase, Mitochondrial dysfunction leads to KE1815: Increase, Endoplasmic reticulum stress
10. KE177: Increase, Mitochondrial dysfunction leads to KE1817: Apoptotic cell death
11. KE1815: Increase, Endoplasmic reticulum stress -- [Unfolded protein response]
12. KE1815: Increase, Endoplasmic reticulum stress leads to KE1817: Apoptotic cell death
13. KE1817: Apoptotic cell death -- [Apoptosis modulation and signaling]
14. KE1817: Apoptotic cell death -- [Apoptosis]
15. KE1817: Apoptotic cell death leads to KE1633: Increase in inflammation
16. KE1633: Increase in inflammation -- [Inflammatory response pathway]
17. KE1633: Increase in inflammation -- [Cytokines and inflammatory response]
18. KE1633: Increase in inflammation leads to KE1820: Immune mediated hepatitis
19. KE1820: Immune mediated hepatitis -- [Cytokines and inflammatory response]
20. KE1818: Immune cell activation -- [T-cell receptor signaling]
21. KE1818: Immune cell activation leads to KE1819: IFNγ signaling
22. KE1819: IFNγ signaling -- [Type II interferon signaling]
23. KE1819: IFNγ signaling leads to KE1633: Increase in inflammation

Linked pathways: Apoptosis modulation and signaling; Mitochondrial carrier deficiency associated with shuttle disturbances; Mitochondrial beta-oxidation; Cytokines and inflammatory response; Type II interferon signaling; Mitochondrial complex I assembly model OXPHOS system; Oxidative phosphorylation; Apoptosis; T-cell receptor signaling; Inflammatory response pathway; Electron transport chain: OXPHOS system in mitochondria; TCA cycle (aka Krebs or citric acid cycle); Unfolded protein response
Notes on components:
- [Apoptosis modulation and signaling]: molAOP Builder mapping: high confidence, responsive connection; assessment relationship=responsive, basis=known, specificity=includes, coverage=keysteps; approved 2026-07-29T16:18:06.561834
- [Mitochondrial carrier deficiency associated with shuttle disturbances]: molAOP Builder mapping: medium confidence, causative connection; assessment relationship=None, basis=None, specificity=None, coverage=None; approved 2026-03-01T12:25:08.715823
- [Mitochondrial beta-oxidation]: molAOP Builder mapping: medium confidence, undefined connection; assessment relationship=None, basis=None, specificity=None, coverage=None; approved 2026-05-11T18:35:50.387531
- [Cytokines and inflammatory response]: molAOP Builder mapping: medium confidence, responsive connection; assessment relationship=responsive, basis=possible, specificity=includes, coverage=minor; approved 2026-07-29T16:17:53.082073
- [Cytokines and inflammatory response]: molAOP Builder mapping: medium confidence, responsive connection; assessment relationship=responsive, basis=possible, specificity=includes, coverage=keysteps; approved 2026-07-29T16:18:11.092763
- [Type II interferon signaling]: molAOP Builder mapping: high confidence, causative connection; assessment relationship=causative, basis=known, specificity=specific, coverage=complete; approved 2026-07-29T16:17:58.036983
- [Mitochondrial complex I assembly model OXPHOS system]: molAOP Builder mapping: high confidence, responsive connection; assessment relationship=None, basis=None, specificity=None, coverage=None; approved 2026-07-29T17:45:03.200664
- [Oxidative phosphorylation]: molAOP Builder mapping: high confidence, other connection; assessment relationship=None, basis=None, specificity=None, coverage=None; approved 2026-07-23T09:05:45.158003
- [Apoptosis]: molAOP Builder mapping: high confidence, responsive connection; assessment relationship=responsive, basis=known, specificity=specific, coverage=complete; approved 2026-07-29T16:18:04.419930
- [T-cell receptor signaling]: molAOP Builder mapping: high confidence, causative connection; assessment relationship=causative, basis=known, specificity=includes, coverage=keysteps; approved 2026-07-29T16:18:02.122820
- [Inflammatory response pathway]: molAOP Builder mapping: high confidence, responsive connection; assessment relationship=responsive, basis=known, specificity=specific, coverage=keysteps; approved 2026-07-29T16:18:14.598867
- [Electron transport chain: OXPHOS system in mitochondria]: molAOP Builder mapping: high confidence, other connection; assessment relationship=bidirectional, basis=known, specificity=includes, coverage=keysteps; approved 2026-07-29T16:51:24.932272
- [TCA cycle (aka Krebs or citric acid cycle)]: molAOP Builder mapping: medium confidence, undefined connection; assessment relationship=None, basis=None, specificity=None, coverage=None; approved 2026-05-11T18:32:08.534730
- [Unfolded protein response]: molAOP Builder mapping: high confidence, other connection; assessment relationship=None, basis=None, specificity=None, coverage=None; approved 2026-04-13T08:08:22.099238
References:
- Martens M et al. (2022) Providing Adverse Outcome Pathways from the AOP-Wiki in a Semantic Web Format to Increase Usability and Accessibility of the Content Appl In Vitro Toxicol. PMID 35388368
- Martens M et al. (2018) Introducing WikiPathways as a Data-Source to Support Adverse Outcome Pathways for Regulatory Risk Assessment of Chemicals and Nanomaterials Front Genet. PMID 30622555